Organism: Pseudomonas aeruginosa PAO1
Location: Cytoplasmic Membrane
General function: cation transport, transmembrane transport, potassium ion transport
Specific function: solute:proton antiporter activity, cation transmembrane transporter activity

Gene Ontology:
Component: integral component of membrane
Function: solute:proton antiporter activity; cation transmembrane transporter activity
Process: cation transport; transmembrane transport; potassium ion transport

Protein: probable potassium efflux transporter (PA5518); also called ybaL